SMPDL3A (sphingomyelin phosphodiesterase, acid-like 3A)
Signalling relations curated in SPIKE. Organism: Homo sapiens.

- Interacts with: BRINP1 (IP) [PMID 16189514]